Glycocalyx degradation in LPS or septic conditions
Endothelial cell dynamics in sepsis-induced acute lung injury and acute respiratory distress syndrome: pathogenesis and therapeutic implications. Xinyu Qiao, et al. Cell Commun Signal. 2024;22(NA). PMC11046830, F2

Mechanism of glycocalyx degradation in LPS or septic conditions. Mechanisms of intravascular coagulation in LPS or septic conditions. In LPS or septic conditions, anticoagulant and coagulant balance in the intravascular environment can be disrupted by the disruption of endothelial glycocalyx, down-regulation of endothelial thrombomodulin, and decline of plasma anticoagulant proteins such as tissue factor pathway inhibitor (TFPI) and antithrombin. Additionally, activated endothelial cells (ECs) and leukocytes release tissue factor (TF) into the bloodstream, triggering intravascular coagulation. Neutrophil extracellular traps (NETs) also contribute a plethora of proteins that participate in coagulation. In conditions induced by lipopolysaccharide (LPS) or sepsis, fibrinolysis inhibitors such as plasminogen activator inhibitor-1 (PAI-1) and thrombin-activatable fibrinolysis inhibitor (TAFI) are up-regulated, further hindering the fibrinolytic process and potentially leading to disseminated intravascular coagulation (DIC). Recombinant thrombomodulin (rTM) and antithrombin gamma (rAT) represent potential therapeutic agents that could rebalance anticoagulant and coagulant activity in LPS or septic conditions. Moreover, the upregulation of adhesion factors promotes ECs to secrete von Willebrand factor (vWf), which in turn recruits platelets to aid in the repair of damaged ECs. However, shedding of endothelial protein C receptor (EPCR) from ECs results in impaired conversion of protein C to activated protein C (APC), further complicating the coagulation imbalance in these conditions

Automatic matches of the figure's words to Homo sapiens gene names (unchecked): VWF, TF, APC, TFPI
